Organism: Escherichia coli K-12 MG1655
EC: 2.7.1.48
Location: Cytoplasm
General function: Involved in ATP binding
Specific function: ATP + uridine = ADP + UMP

Reactions
5-Fluorouridine + Adenosine triphosphate <=> 5-Fluorouridine monophosphate + ADP

Metabolites
Adenosine triphosphate; ADP; Cytidine; Cytidine monophosphate; dADP; dATP; dCDP; dCTP; Deoxyuridine triphosphate; dGDP; dGTP; dTDP; dUDP; Guanosine diphosphate; Guanosine triphosphate; Hydrogen ion; IDP; Inosine triphosphate; Thymidine 5'-triphosphate; Uridine; Uridine 5'-diphosphate; Uridine 5'-monophosphate; Uridine triphosphate

Gene Ontology
Function: adenyl nucleotide binding; adenyl ribonucleotide binding; ATP binding; binding; catalytic activity; kinase activity; nucleoside binding; phosphotransferase activity, alcohol group as acceptor; purine nucleoside binding; transferase activity; transferase activity, transferring phosphorus-containing groups
Process: metabolic process

References
PMID 9278503, PMID 16738553, PMID 9097040, PMID 8366067

Protein: Uridine kinase (udk, b2066, UniProt P0A8F4); also called Cytidine monophosphokinase, Uridine monophosphokinase